patatin-like phospholipase domain-containing protein 5
KEGG ortholog K16814
Symbol: PNPLA5
EC: 3.1.1.-

Genes in model organisms:
  Homo sapiens (human): PNPLA5
